Reaction: 2 oxidized [2Fe-2S]-[ferredoxin] + 4-isopropylbenzyl alcohol + H2O = 2 reduced [2Fe-2S]-[ferredoxin] + O2 + p-cymene
Not balanced or not checked.

The same reaction in each source database:
- Rhea: p-cymene + 2 reduced [2Fe-2S]-[ferredoxin] + O2 + 2 H(+) = 4-isopropylbenzyl alcohol + 2 oxidized [2Fe-2S]-[ferredoxin] + H2O

Names: p-cymene methyl-monooxygenase
EC numbers: 1.14.15.25 (p-cymene methyl-monooxygenase)
Source identifiers: Rhea 51604
MetaNetX MNXR169717
